RHEA:80255: cyclo(L-arginyl-(Z)-dehydro-4-O-homoseryl-tyrosyl) + citrate + ATP = NK13650 B + AMP + diphosphate + H(+)

Left side:
- cyclo(L-arginyl-(Z)-dehydro-4-O-homoseryl-tyrosyl): CHEBI:231316; formula C19H27N6O6, charge 1; SMILES NC(=[NH2+])NCCC[C@@H]1NC(=O)/C(=C/c2ccc(O)c(OCC[C@H]([NH3+])C(=O)[O-])c2)NC1=O
- citrate [citrate(3−)]: CHEBI:16947; formula C6H5O7, charge -3; SMILES O=C([O-])CC(O)(CC(=O)[O-])C(=O)[O-]
- ATP [ATP(4−)]: CHEBI:30616; formula C10H12N5O13P3, charge -4; SMILES Nc1ncnc2c1ncn2[C@@H]1O[C@H](COP(=O)([O-])OP(=O)([O-])OP(=O)([O-])[O-])[C@@H](O)[C@H]1O
Right side:
- NK13650 B [NK13650 B(2−)]: CHEBI:231317; formula C25H30N6O12, charge -2; SMILES NC(=[NH2+])NCCC[C@@H]1NC(=O)/C(=C/c2ccc(O)c(OCC[C@H](NC(=O)C[C@](O)(CC(=O)[O-])C(=O)[O-])C(=O)[O-])c2)NC1=O
- AMP [adenosine 5'-monophosphate(2−)]: CHEBI:456215; formula C10H12N5O7P, charge -2; SMILES Nc1ncnc2c1ncn2[C@@H]1O[C@H](COP(=O)([O-])[O-])[C@@H](O)[C@H]1O
- diphosphate [diphosphate(3−)]: CHEBI:33019; formula HO7P2, charge -3; SMILES O=P([O-])([O-])OP(=O)([O-])O
- H(+) [hydron]: CHEBI:15378; formula H, charge 1; SMILES [H+]
Reaction SMILES (left to right): NC(=[NH2+])NCCC[C@@H]1NC(=O)/C(=C/C2=CC=C(O)C(OCC[C@H]([NH3+])C(=O)[O-])=C2)NC1=O.O=C([O-])CC(O)(CC(=O)[O-])C(=O)[O-].NC1=NC=NC2=C1N=CN2[C@@H]1O[C@H](COP(=O)([O-])OP(=O)([O-])OP(=O)([O-])[O-])[C@@H](O)[C@H]1O>>NC(=[NH2+])NCCC[C@@H]1NC(=O)/C(=C/C2=CC=C(O)C(OCC[C@H](NC(=O)C[C@](O)(CC(=O)[O-])C(=O)[O-])C(=O)[O-])=C2)NC1=O.NC1=NC=NC2=C1N=CN2[C@@H]1O[C@H](COP(=O)([O-])[O-])[C@@H](O)[C@H]1O.O=P([O-])([O-])OP(=O)([O-])O.[H+]
Status: approved, chemically balanced.

Enzymes curated in Swiss-Prot (1 proteins, 1 organisms):
- Aspergillus thermomutatus (Neosartorya pseudofischeri): ankE, NRPS-independent siderophore synthetase-like protein ankE (A0A397HK89; physiological direction left-to-right; experimental; PMID:36702957)

Literature: PMID:36702957
